A compound

## Properties
* Formula: C42H74N2O22P2(C5H8)n

## Reactions
* GDP-mannose + N,N'-Diacetylchitobiosyldiphosphodolichol <=> GDP + this compound (R04331, EC 2.4.1.-)

## Classification
* Lipids > PR  Prenol lipids > PR03 Polyprenols > PR0309 Dolichol diphosphates

This compound is alpha-D-Mannosylchitobiosyldiphosphodolichol.
KEGG compound C04615

## Comment
* Same as: G10594

## Cross-references
* PubChem: 7206
* ChEBI: 27896
